Pathway figure: Modular engineering design for the compartmentalized synthesis of taxifolin in the peroxisomes of S
Paper: De novo biosynthesis of taxifolin in yeast peroxisomes. Qi Wu, et al. Microb Cell Fact. 2025;24(NA). PMC12220111, F1
Candidate Homo sapiens genes, from OCR of the figure and alias matching: PPY, FAT1, CIT

Caption: Modular engineering design for the compartmentalized synthesis of taxifolin in the peroxisomes of S. cerevisiae. E4P, erythrose-4-phosphate; PEP, phosphoenolpyruvate; DAHP, 3-deoxy-d-arabino-heptulosonate-7-phosphate; PPA, prephenate; PPY, phenylpyruvate; HPP, para-hydroxy-phenylpyruvate; α-KG, α-ketoglutarate; SUC, succinate; CIT, citrate; ISO, isocitrate; GAC, glyoxylate cycle. gpp1Δ, indicates deletion of GPP1 (encoding glyceraldehyde 3-phosphate phosphatase); CkPTA, encoding Clostridium kluyveri phosphotransacetylase; TAL, encoding transaldolase; TKL, encoding transketolase; LmXFPK, encoding Leuconostoc mesenteroides phosphoketolase; ARO1, encoding shikimate dehydrogenase; ARO2, encoding chorismate synthase; ARO3, encoding 3-deoxy-d-arabino-heptulosonate-7-phosphate synthase; ARO4*, encoding the mutant of (DAHP) synthase (Aro4K229L); EcAORL, encoding Escherichia coli shikimate kinase II; ARO7*, encoding the mutant of chorismate mutase (Aro7G141S); PHA2, encoding prephenate dehydratase 2; MtPDH1, encoding Medicago truncatula prephenate dehydrogenase; SbPAL*, encoding the mutant of Sorghum bicolor phenylalanine ammonia lyase (SbPalH123F); AtCPR1, encoding Arabidopsis thaliana cytochrome P450 reductase; CYPc, encoding Cyp complex consisting of Populus trichocarpa cinnamic acid hydroxylase 1 (PtrC4h1), cinnamic acid hydroxylase 2 (PtrC4h2), and coumarate-3-hydroxylase (PtrC3h); FjTAL, encoding Flavobacterium johnsoniae tyrosine ammonia lyase; pdc5Δ, indicates deletion of PDC5 (encoding pyruvate decarboxylase); aro10Δ, indicates deletion of ARO10, (encoding phenylpyruvate decarboxylase); PaHPAB, encoding Pseudomonas aeruginosa reduced flavin adenine dinucleotide (FADH2)-dependent 4-hydroxyphenylacetate 3-monooxygenase; SeHPAC, encoding Salmonella enterica NADH-dependent flavin oxidoreductase; ACC1*, encoding the mutant of acetyl-CoA carboxylase 1 (Acc1S569A, S1157A); Ptr4CL5, encoding Populus trichocarpa 4-coumarate coenzyme A ligase; SjCHS1, encoding Sophora japonica chalcone synthase; MsCHI, encoding Medicago sativa chalcone isomerase; AtF3H, encoding Arabidopsis thaliana flavanone 3-hydroxylase; SmF3’H, encoding Silybum marianum flavanone 3’-hydroxylase; SmCPR*, encoding the mutant of Silybum marianum cytochrome P450 reductase (SmCprI453V); ACO2, encoding aconitase 2; IDP3, encoding peroxisomal NADP-dependent isocitrate dehydrogenase; TRY1, encoding prephenate dehydrogenase; ARO8, encoding aminotransferase I; PPP, pentose phosphate pathway
